MNXR156680: Exchange of 5Alpha-Androstane-3, 17-Dione

Reaction: 5alpha-androstan-3,17-dione (MNXM730559) [side 1] = 5alpha-androstan-3,17-dione (MNXM730559) [side 2]
Mass and charge balanced. Transport between compartments.
Compounds:
- 5alpha-androstan-3,17-dione (MNXM730559; chebi:15994), C19H28O2, charge 0, SMILES C[C@]12CCC(=O)C[C@@H]1CC[C@@H]1[C@@H]2CC[C@]2(C)C(=O)CC[C@@H]12

The same reaction in each source database:
- BiGG EX_andrstandn_e (Exchange of 5Alpha-Androstane-3, 17-Dione): 5alpha-androstane-3,17-dione [model boundary] = 5alpha-androstane-3,17-dione [extracellular]
